FMN regulon
Desulfovibrio desulfuricans subsp. desulfuricans str. ATCC 27774, RegPrecise 3

Biological process: Riboflavin biosynthesis
Effector: Flavin mononucleotide
Regulator family: RF00050
Regulog: FMN - Desulfovibrionales
Regulator type: RNA regulatory element
Size: 1 genes in 1 operons
Method: comparative genomics reconstruction; positions are relative to the first gene's start codon

Regulated operons:
- ribB. Element: TTGCAGCCGCCAATG... at -156 (score 102.1). Genes: ribB (Ddes_2290): 3,4-dihydroxy-2-butanone 4-phosphate synthase.
